Organism: Mus musculus

Ligands in cell-cell communication lists:
Leap2 (Liver-expressed antimicrobial peptide 2): listed by OmniPath ligrecextra; inhibition

Receptor: Ghrl
Protein name: Appetite-regulating hormone